A KEGG ortholog group

## Pathways
  Plant-pathogen interaction (map04626)

## Functional classification
  KEGG Orthology (KO) > Brite Hierarchies > Protein families: metabolism > Protein kinases
  Protein kinases > Serine/threonine kinases: Other > Other

This ortholog is chitin elicitor receptor kinase 1.
KEGG ortholog K13429
Symbol: CERK1

## Genes in model organisms
  Arabidopsis thaliana (thale cress): CERK1
  Oryza sativa japonica (Japanese rice): CERK1, RLK10

## References
  Miya A et al. CERK1, a LysM receptor kinase, is essential for chitin elicitor signaling in Arabidopsis. Proc Natl Acad Sci U S A 104:19613-8 (2007) doi:10.1073/pnas.0705147104
